COMPLEMENT REGULATION IN RENAL DISEASE MODELS
COMPLEMENT REGULATION IN RENAL DISEASE MODELS. Abhijit Naik, et al. Semin Nephrol. ;33(6):575-585. PMC4234068, F1

The proteins relevant to complement activation beginning with ICs in the classical pathway are shown. Regulators of complement activation are in colored boxes adjacent to their site(s) of action. Classical pathway activation can recruit the alternative pathway; if intrinsic regulation is overwhelmed, activation and generation of C3a, C3b, C5a and C5b-9 ensues, each of which has pathophysiological relevance in kidney diseases.

Text mining of the figure suggests these Homo sapiens genes: CR1, C2, C7, C6, FH, C9, CD59
